G6PC2 (Homo sapiens): relations recorded in Comparative Toxicogenomics Database
Pathway Commons computed the links between genes from records about chemicals. Many just mean that two genes share a chemical or a treatment in the cited papers.

G6PC2 controls consumption of D-glucopyranose 6-phosphate [PMID 14722102].
G6PC2 has its expression controlled by NR3C1 [PMID 27300767].
G6PC2 is affected by 2,3,7,8-tetrachlorodibenzodioxine [PMID 26159488]; CGP 52608 [PMID 28238834]; aflatoxin B1 [PMID 27153756]; benzo[a]pyrene [PMID 27901495]; corticosterone [PMID 27300767]; dexamethasone [PMID 27300767, 27653037]; endosulfan [PMID 26159488].
G6PC2 is in a complex with RORA.